# ArgR - Listeriaceae

Organism: Listeriaceae
Source: RegPrecise 3
Regulator type: Transcription factor
Regulation mode: repressor (activator)
Genomes: Listeria monocytogenes EGD-e (7 genes); Listeria innocua Clip11262 (7 genes); Listeria welshimeri serovar 6b str. SLCC5334 (7 genes); Listeria seeligeri serovar 1/2b str. SLCC3954 (7 genes)
Most common sites: GTTAATATAAATACAA, TTGTATATTTATGAAT, CATTATAAATATACAT, TTAAATATTAATAAAA, ATGTATTTTTAAACAT, ATGTATTTTTAAGCAT

Regulated gene orthologs, most conserved first:
- argG (Argininosuccinate synthase (EC 6.3.4.5)): 4 of 4 genomes (lmo2090, lin2195, lwe2111, lse_2080)
- argH (Argininosuccinate lyase (EC 4.3.2.1)): 4 of 4 genomes (lmo2091, lin2196, lwe2112, lse_2081)
- argC (N-acetyl-gamma-glutamyl-phosphate reductase (EC 1.2.1.38)): 4 of 4 genomes (lmo1591, lin1633, lwe1604, lse_1507)
- argJ (Glutamate N-acetyltransferase (EC 2.3.1.35) / N-acetylglutamate synthase (EC 2.3.1.1)): 4 of 4 genomes (lmo1590, lin1632, lwe1603, lse_1506)
- argB (Acetylglutamate kinase (EC 2.7.2.8)): 4 of 4 genomes (lmo1589, lin1631, lwe1602, lse_1505)
- argD (Acetylornithine aminotransferase (EC 2.6.1.11)): 4 of 4 genomes (lmo1588, lin1630, lwe1601, lse_1504)
- argF (Ornithine carbamoyltransferase (EC 2.1.3.3)): 4 of 4 genomes (lmo1587, lin1629, lwe1600, lse_1503)

Biological process: Arginine biosynthesis
Effector: Arginine
Regulator family: ArgR
